CEBPG (CCAAT enhancer binding protein gamma)
Homo sapiens, CollecTRI

Content: signed transcription factor to target gene interactions collected from curated and text-mined resources

Activated targets (30):
- ATF3 (activating transcription factor 3): ExTRI, NTNU curated; PMID 20581861
- LTF (lactotransferrin): ExTRI, SIGNOR; PMID 10845904, 15588942
- NOS2 (nitric oxide synthase 2): ExTRI, NTNU curated; PMID 10198420, 11474579, 12048217, 14754879, 19323834
- CRH (corticotropin releasing hormone): ExTRI, NTNU curated; PMID 9406848
- EPO (erythropoietin): GEREDB; PMID 20188772
- FAS (Fas cell surface death receptor): ExTRI, NTNU curated; PMID 11473033, 8567694
- PSG6 (pregnancy specific beta-1-glycoprotein 6): ExTRI, NTNU curated; PMID 7646815
- IL4 (interleukin 4): CytReg, ExTRI; PMID 11009091, 7665092
- ASNS (asparagine synthetase (glutamine-hydrolyzing)): ExTRI, NTNU curated; PMID 23382816
- CPS1 (carbamoyl-phosphate synthase 1): ExTRI, NTNU curated; PMID 9774647
- APOA2 (apolipoprotein A2): ExTRI, NTNU curated; PMID 8369280
- CXCL8 (C-X-C motif chemokine ligand 8): CytReg, ExTRI, NTNU curated; PMID 12177065, 12561382, 15223809, 18199703, 18824136, 18850010, 19734226, 20388952, 8207232, 8413306, 8530498, 8999951 and 1 more
- SFTPD (surfactant protein D): DoRothEA-A, ExTRI, SIGNOR, TRRUST; PMID 11596110, 11912209
- UBR2 (ubiquitin protein ligase E3 component n-recognin 2): ExTRI, NTNU curated; PMID 23568773
- ALOX5AP (arachidonate 5-lipoxygenase activating protein): ExTRI, NTNU curated; PMID 15625306
- CDKN1A (cyclin dependent kinase inhibitor 1A): ExTRI, NTNU curated; PMID 10982390, 15041706, 9442037
- HBG1 (hemoglobin subunit gamma 1): GEREDB; PMID 11060036
- AGT (angiotensinogen): ExTRI, NTNU curated; PMID 7951412, 9621116
- IVL (involucrin): ExTRI, NTNU curated; PMID 10037704
- LDLR (low density lipoprotein receptor): ExTRI, NTNU curated; PMID 10671569
- PRLR (prolactin receptor): ExTRI, NTNU curated; PMID 21238538
- EDN1 (endothelin 1): ExTRI, NTNU curated; PMID 11097113
- DDIT3 (DNA damage inducible transcript 3): ExTRI, NTNU curated; PMID 12069855, 12082616, 15781252
- C3 (complement C3): ExTRI, NTNU curated; PMID 18247123
- CD14 (CD14 molecule): ExTRI, NTNU curated; PMID 10438498
- DDIT4 (DNA damage inducible transcript 4): ExTRI, NTNU curated; PMID 15751966, 16008523, 19439225
- IFNG (interferon gamma): GEREDB; PMID 20188772
- PPARGC1A (PPARG coactivator 1 alpha): ExTRI, NTNU curated; PMID 19376136
- PTGS2 (prostaglandin-endoperoxide synthase 2): ExTRI, NTNU curated; PMID 10692422, 11133817, 11522796, 11673276, 15221958, 16256955, 16399783, 17524357, 18362203, 21104307
- SLCO1B3 (solute carrier organic anion transporter family member 1B3): ExTRI, NTNU curated, SIGNOR; PMID 15322262

Repressed targets (2):
- IL6 (interleukin 6): CytReg, ExTRI, NTNU curated; PMID 12115737, 12177065, 12200447, 12215492, 12219016, 12626566, 14600152, 14754879, 15158360, 15389813, 16798734, 19782405 and 5 more
- ZFPM1 (zinc finger protein, FOG family member 1): ExTRI, NTNU curated; PMID 12032776

Targets with no sign in the literature, counted as activated by default (173):
- PI3 (peptidase inhibitor 3): ExTRI; PMID 12509401
- HMGB1 (high mobility group box 1): ExTRI; PMID 23534754
- IGFBP1: ExTRI; PMID 7692852, 8817653
- SCGB1A1 (secretoglobin family 1A member 1): ExTRI; PMID 10745028
- DSC3: ExTRI; PMID 15030314
- MPO: ExTRI; PMID 9614080
- CD36: ExTRI; PMID 18263877
- MMP1: ExTRI; PMID 16453302
- SLC34A1: ExTRI; PMID 9683733
- AKR1A1 (aldo-keto reductase family 1 member A1): ExTRI; PMID 7748348
- STAT5B: ExTRI; PMID 21542777
- IL24: ExTRI; PMID 10942517
- RETNLB: ExTRI; PMID 12574343
- CETP: ExTRI; PMID 10487481, 1429586
- INSR: ExTRI; PMID 7983788
- UCP1: ExTRI; PMID 22324440
- S100A9 (S100 calcium binding protein A9): ExTRI; PMID 9706399
- SAMHD1: ExTRI; PMID 17982082
- SMYD2: ExTRI; PMID 17242690
- TIMM17A: ExTRI; PMID 15601869, 8491193, 8657104, 8982077
- TF: ExTRI; PMID 12939601
- YWHAE: ExTRI; PMID 17303761, 23266643
- IKBKE (inhibitor of nuclear factor kappa B kinase subunit epsilon): ExTRI; PMID 12736252
- EBP: ExTRI; PMID 12736252, 17951535, 2167445, 8946919
- LRPAP1: ExTRI; PMID 12477864, 12915572, 15722556
- ADAMTS4: ExTRI; PMID 24222240
- ABCC3: ExTRI; PMID 12526103, 16132117, 2404278
- ROS1: ExTRI; PMID 23085260
- ORM1 (orosomucoid 1): ExTRI; PMID 1718961, 7517869, 7926810, 9726249
- CYP3A4 (cytochrome P450 family 3 subfamily A member 4): ExTRI; PMID 12542705, 12695546
- HPN: ExTRI, NTNU curated; PMID 10411637
- HSF1: ExTRI; PMID 23055521
- ERCC5: ExTRI, NTNU curated; PMID 17893230
- CREBBP: ExTRI; PMID 15722556
- APOC3: ExTRI; PMID 15109267
- HGF: ExTRI; PMID 9020096
- AHSG: ExTRI; PMID 9602019
- BGLAP: ExTRI; PMID 11668178, 15713650
- DDR2: ExTRI; PMID 20564243
- APP: ExTRI; PMID 14661730
- SCD: ExTRI; PMID 1681537, 2606350
- TOM1: ExTRI; PMID 9135152
- COL2A1: ExTRI; PMID 18438857
- LRP6: ExTRI; PMID 15722556
- PFKFB3: ExTRI; PMID 9125141
- ALDOB (aldolase, fructose-bisphosphate B): ExTRI; PMID 1956774, 8165139, 8383844
- CYP2A13: ExTRI; PMID 17148654
- INS: ExTRI; PMID 2404278, 8817653, 9668047
- SLC11A1: ExTRI; PMID 18786141
- IL5: ExTRI; PMID 11745390, 15271374
- APOE: ExTRI; PMID 11229886
- COPS5: ExTRI; PMID 21689417
- WDTC1: ExTRI; PMID 2005913
- PRKACA: ExTRI; PMID 8626491, 9774647
- ICAM1: ExTRI; PMID 14572618, 7642556, 9445067, 9831247, 9916895
- SLC2A2: ExTRI; PMID 12526103, 7487103, 9806888
- CCND2: ExTRI; PMID 9339900
- BTK (Bruton tyrosine kinase): ExTRI; PMID 15271374
- NF1: ExTRI; PMID 11145742, 1718972, 2023930
- BPI: ExTRI; PMID 17483073
- PCK1 (phosphoenolpyruvate carboxykinase 1): ExTRI; PMID 10471825, 11092886, 11453665, 11997389, 12560325, 1281456, 1328227, 2147222, 7639710, 7935427, 8626491, 9078282
- GSTP1: ExTRI; PMID 7646815
- CSN2: ExTRI; PMID 7491114, 7629103
- JUN: ExTRI; PMID 8355682
- TRAF3IP2: ExTRI; PMID 23085260
- SLC2A4: ExTRI; PMID 16754198, 1681537, 2404278
- TH: ExTRI; PMID 16515541
- PPARG: ExTRI, NTNU curated; PMID 10862621, 12524424
- LEP: ExTRI, NTNU curated; PMID 12524424, 16011026, 8570651, 9790921
- DYM: ExTRI; PMID 1459454
- OXTR: ExTRI; PMID 15494465, 16569740
- PRSS50 (serine protease 50): ExTRI; PMID 18462069
- ADH1B (alcohol dehydrogenase 1B (class I), beta polypeptide): ExTRI; PMID 2050667, 2167445
- SP1: ExTRI; PMID 24580717
- UCN: ExTRI; PMID 10630405
- DIO2: ExTRI; PMID 22689263
- SERPINA3: ExTRI; PMID 8611141
- SLC10A1: ExTRI; PMID 11031103
- APOB: ExTRI, NTNU curated; PMID 1545795, 2161847, 2258060, 8557677
- YWHAZ: ExTRI; PMID 9234681
- MBP: ExTRI; PMID 10438731, 12202480
- CCL3: ExTRI; PMID 8355682
- AFP: ExTRI; PMID 7549116
- TFAP2A: ExTRI; PMID 10588870
- ELANE: ExTRI; PMID 12949251, 8756629, 9192779
- EGFR: ExTRI; PMID 22496619
- KDM6B: ExTRI; PMID 22955275
- U2AF1: ExTRI; PMID 7646815
- SOCS3: ExTRI; PMID 18195020, 22113278
- BCL2: ExTRI; PMID 12970736, 16254192
- CSN1S1: ExTRI; PMID 15778982
- TNFRSF1A: ExTRI; PMID 19523687
- SULT2A1: ExTRI; PMID 9705324
- GADD45A: ExTRI; PMID 11012671, 16326703
- PTGER4: ExTRI; PMID 16061473, 19347285
- CSF3: ExTRI; PMID 10677505
- CRP: ExTRI; PMID 10880233, 17335903, 18684932
- VLDLR: ExTRI; PMID 10064725
- ADH4: ExTRI; PMID 2050667
- ITGAX: ExTRI; PMID 9250811, 9360988
- ADRA1D: ExTRI; PMID 7926810
- HAMP: ExTRI; PMID 12183449, 21289291
- ADH1C: ExTRI; PMID 14667815, 1654768, 2050667
- ITGAL: ExTRI; PMID 9360988
- RBFOX2: ExTRI; PMID 12915572
- RNASE2: ExTRI; PMID 10534126
- S100A8: ExTRI; PMID 10510303
- NOX4: ExTRI; PMID 23085260
- CPB2 (carboxypeptidase B2): ExTRI; PMID 12000765
- OSM: ExTRI; PMID 10556323
- IGFBP5: ExTRI; PMID 20583135
- NR5A2: ExTRI; PMID 18191017
- AKR1B10: ExTRI, NTNU curated; PMID 19236911
- SAA1: ExTRI; PMID 12410800, 7706280
- PDGFRA: ExTRI; PMID 14766209
- OSR2: ExTRI, NTNU curated; PMID 16436053, 22542937
- FGFBP1: ExTRI; PMID 12670924
- FOXA1: ExTRI, NTNU curated; PMID 21167261
- BAK1: ExTRI; PMID 23339468
- AVP: ExTRI; PMID 1586166, 8466483
- RTN4: ExTRI; PMID 15048083
- HSPA4: ExTRI; PMID 24669866
- MMP2: ExTRI; PMID 10506168, 19939245
- IGHM: ExTRI; PMID 1431100
- ALDH2: ExTRI; PMID 10995752
- TUBA1A: ExTRI; PMID 12441050
- SREBF1: ExTRI, NTNU curated; PMID 19811452
- ABCC2: ExTRI; PMID 19010343
- PIN1: ExTRI; PMID 19846884
- TNF: ExTRI; PMID 12177065, 12571239, 14572618, 15187114, 15284209, 15850785, 18438857, 8258705, 8726660, 9916895
- CCL2: ExTRI; PMID 15223809
- CTSL: ExTRI; PMID 20536385
- SGIP1: ExTRI; PMID 2725492
- GNAI2: ExTRI; PMID 24580717
- TRIM63: ExTRI; PMID 11413310, 19287494, 22469463, 24438338
- PECAM1: ExTRI; PMID 8955189
- PTK2B: ExTRI; PMID 18198130
- GSTA2: ExTRI; PMID 12509401, 12601366, 12663507
- IL1B: ExTRI; PMID 10841183, 11474579, 18247123, 18438857, 19806478, 8999951, 9916895
- IL18BP: ExTRI; PMID 22004899
- XDH: ExTRI; PMID 9512555
- SOD1: ExTRI; PMID 8921911
- HBB: ExTRI, TRRUST; PMID 15833715
- PRKAR2B: ExTRI; PMID 12086590
- CFTR: ExTRI; PMID 7499410
- CIITA: ExTRI; PMID 17982082
- ALB: ExTRI; PMID 10542249, 1592265, 16608438, 1840554, 19087426, 2227417, 2357969, 2558052, 7619063, 8102976
- GH1: ExTRI; PMID 12970402, 15860545
- VIP (vasoactive intestinal peptide): ExTRI; PMID 16085472
- ADIPOQ: ExTRI; PMID 10598019, 15504955, 15850785
- STAR: ExTRI; PMID 10473624
- SOD2: ExTRI; PMID 9372929
- CCR2: ExTRI; PMID 18587271
- CYP2B6: ExTRI; PMID 11994385, 20624854
- HP: ExTRI; PMID 10364455, 11027530, 11331273, 12074569, 1718961, 2161147
- MAD1L1: ExTRI; PMID 21345218
- SIRT1: ExTRI; PMID 20157332
- IL12B: ExTRI; PMID 12527946
- NEUROD6: ExTRI; PMID 17075921
- NOBOX: ExTRI; PMID 16720721
- HSD11B1: ExTRI; PMID 19806478
- PRL: ExTRI; PMID 15778982, 16227626
- MMP11: ExTRI; PMID 10601280
- CEBPD: ExTRI; PMID 12736252
- PAPSS2: ExTRI; PMID 23382816
- SST: ExTRI; PMID 7799950
- IL1RN: ExTRI, NTNU curated; PMID 9185517
- FOS: ExTRI, NTNU curated; PMID 10531366, 15860545
- AKR1B15: ExTRI; PMID 11145742
- NFKB1: ExTRI; PMID 10940930
- APOA1: ExTRI; PMID 15109267, 8175747
- PDLIM7: ExTRI; PMID 22013073
- PRTN3: ExTRI; PMID 10677505, 11290610
